One subsystem of iJN1463, a genome-scale metabolic model of Pseudomonas putida KT2440: 210 reactions and 23 genes (part 2 of 2).

- H2O + Phenyl deca 2 enoyl CoA ⇌ 3 Hydroxyphenyldecanoyl CoA in the cytosol. 3 hydroxyacyl CoA dehydratase  3 hydroxyphenyldecanoyl CoA, encoded by fadB or PP_2217.
- 3 Hydroxyphenyldecanoyl CoA + NAD+ → 3 Oxophenyldecanoyl CoA + H+ + NADH in the cytosol. 3 hydroxyacyl CoA dehydrogenase  3 oxophenydecanoyl CoA, encoded by fadB.
- 3 Oxophenyldecanoyl CoA + CoA → Acetyl-CoA + Phenyl Octanoyl CoA Phe C80CoA in the cytosol. Acetyl CoA C acyltransferase  3 oxophenyldecanoyl CoA, encoded by pcaF-II.
- FAD + Phenyl Octanoyl CoA Phe C80CoA ⇌ FADH2 + Phenyl octa 2 enoyl CoA in the cytosol. Acyl CoA dehydrogenase  Phenyloctanoyl CoA, encoded by fadE or PP_0368.
- H2O + Phenyl octa 2 enoyl CoA ⇌ 3 Hydroxyphenyloctanoyl CoA in the cytosol. 3 hydroxyacyl CoA dehydratase  3 hydroxyphenyloctanoyl CoA, encoded by PP_2217 or fadB.
- 3 Hydroxyphenyloctanoyl CoA + NAD+ → 3 Oxophenyloctanoyl CoA + H+ + NADH in the cytosol. 3 hydroxyacyl CoA dehydrogenase  3 oxophenyoctanoyl CoA, encoded by fadB.
- 3 Oxophenyloctanoyl CoA + CoA → Acetyl-CoA + Phenyl Hexanoyl CoA Phe C160CoA in the cytosol. Acetyl CoA C acyltransferase  3 oxophenyloctanoyl CoA, encoded by pcaF-II.
- FAD + Phenyl Hexanoyl CoA Phe C160CoA ⇌ FADH2 + Phenyl hexa 2 enoyl CoA in the cytosol. Acyl CoA dehydrogenase  Phenylhexanoyl CoA, encoded by fadE or PP_0368.
- H2O + Phenyl hexa 2 enoyl CoA ⇌ 3 Hydroxyphenylhexanoyl CoA in the cytosol. 3 hydroxyacyl CoA dehydratase  3 hydroxyphenylhexanoyl CoA, encoded by PP_2217 or fadB.
- 3 Hydroxyphenylhexanoyl CoA + NAD+ → 3 Oxophenylhexanoyl CoA + H+ + NADH in the cytosol. 3 hydroxyacyl CoA dehydrogenase  3 oxophenyhexanoyl CoA, encoded by fadB.
- 3 Oxophenylhexanoyl CoA + CoA → Acetyl-CoA + 4 Phenyl butyryl CoA Phe C4CoA in the cytosol. Acetyl CoA C acyltransferase  3 oxophenylhexanoyl CoA, encoded by pcaF-II.
- FAD + 4 Phenyl butyryl CoA Phe C4CoA ⇌ FADH2 + 4 Phenyl but 2 enoyl CoA in the cytosol. Acyl CoA dehydrogenase  Phenylbutyryl CoA, encoded by fadE or PP_0368.
- H2O + 4 Phenyl but 2 enoyl CoA ⇌ 3 Hydroxyphenylbutanoyl CoA in the cytosol. 3 hydroxyacyl CoA dehydratase  3 hydroxyphenylbutyryl CoA, encoded by PP_2217 or fadB.
- 3 Hydroxyphenylbutanoyl CoA + NAD+ → 3 Oxophenylbutanoyl CoA + H+ + NADH in the cytosol. 3 hydroxyacyl CoA dehydrogenase  3 oxophenybutyryl CoA, encoded by fadB.
- 3 Oxophenylbutanoyl CoA + CoA → Acetyl-CoA + Phenylacetyl-CoA in the cytosol. Acetyl CoA C acyltransferase  3 oxophenylbutyryl CoA, encoded by pcaF-II.
- ATP [cytosol] + CoA [cytosol] + H+ [periplasm] + 5 phenylvaleric acid [periplasm] → AMP [cytosol] + H+ [cytosol] + Diphosphate [cytosol] + Phenyl Pentanoyl CoA Phe C50CoA [cytosol]. Fatty acid  CoA ligase  Phenyl pentanoate transport via vectoral Co A coupling, encoded by (fadD-I or fadD-II) or PP_2213.
- FAD + Phenyl Pentanoyl CoA Phe C50CoA ⇌ FADH2 + Phenyl pent 2 enoyl CoA in the cytosol. Acyl CoA dehydrogenase  Phenylpentanoyl CoA, encoded by fadE or PP_0368.
- H2O + Phenyl pent 2 enoyl CoA ⇌ 3 Hydroxyphenylpentanoyl CoA in the cytosol. 3 hydroxyacyl CoA dehydratase  3 hydroxyphenylpentanoyl CoA, encoded by fadB or PP_2217.
- 3 Hydroxyphenylpentanoyl CoA + NAD+ → 3 Oxophenylpentanoyl CoA + H+ + NADH in the cytosol. 3 hydroxyacyl CoA dehydrogenase  3 oxophenypentanoyl CoA, encoded by fadB.
- 3 Oxophenylpentanoyl CoA + CoA → Acetyl-CoA + 3 Phenyl propionyl CoA Phe C30 CoA in the cytosol. Acetyl CoA C acyltransferase  3 oxophenylpentaoyl CoA, encoded by pcaF-II.
- FAD + 3 Phenyl propionyl CoA Phe C30 CoA ⇌ Cinnamoyl CoA + FADH2 in the cytosol. Acyl CoA dehydrogenase  Phenylpropionyl CoA, encoded by fadE or PP_0368.
- Cinnamoyl CoA + H2O → Trans-Cinnamate + CoA + H+ in the cytosol. Cinnamoyl CoA Hydrolase, no gene assigned.
- ATP [cytosol] + CoA [cytosol] + H+ [periplasm] + 6 Phenylhexanoic acid [periplasm] → AMP [cytosol] + H+ [cytosol] + Phenyl Hexanoyl CoA Phe C160CoA [cytosol] + Diphosphate [cytosol]. Fatty acid  CoA ligase  Phenyl hexanoate transport via vectoral Co A coupling, encoded by (fadD-I or fadD-II) or PP_2213.
- ATP [cytosol] + CoA [cytosol] + H+ [periplasm] + 7 Phenylheptanoic acid [periplasm] → AMP [cytosol] + H+ [cytosol] + Phenyl Heptanoyl CoA Phe C70CoA [cytosol] + Diphosphate [cytosol]. Fatty acid  CoA ligase  Phenyl heptanoate transport via vectoral Co A coupling, encoded by (fadD-I or fadD-II) or PP_2213.
- FAD + Phenyl Heptanoyl CoA Phe C70CoA ⇌ FADH2 + Phenyl hepta 2 enoyl CoA in the cytosol. Acyl CoA dehydrogenase  Phenylheptanoyl CoA, encoded by fadE or PP_0368.
- H2O + Phenyl hepta 2 enoyl CoA ⇌ 3 Hydroxyphenylheptanoyl CoA in the cytosol. 3 hydroxyacyl CoA dehydratase  3 hydroxyphenylheptanoyl CoA, encoded by fadB or PP_2217.
- 3 Hydroxyphenylheptanoyl CoA + NAD+ → 3 Oxophenylheptanoyl CoA + H+ + NADH in the cytosol. 3 hydroxyacyl CoA dehydrogenase  3 oxophenyheptanoyl CoA, encoded by fadB.
- 3 Oxophenylheptanoyl CoA + CoA → Acetyl-CoA + Phenyl Pentanoyl CoA Phe C50CoA in the cytosol. Acetyl CoA C acyltransferase  3 oxophenylheptanoyl CoA, encoded by pcaF-II.
- ATP [cytosol] + CoA [cytosol] + H+ [periplasm] + 8 Phenyloctanoic acid [periplasm] → AMP [cytosol] + H+ [cytosol] + Phenyl Octanoyl CoA Phe C80CoA [cytosol] + Diphosphate [cytosol]. Fatty acid  CoA ligase  Phenyl octanoate transport via vectoral Co A coupling, encoded by (fadD-I or fadD-II) or PP_2213.
- ATP [cytosol] + CoA [cytosol] + H+ [periplasm] + 9 Phenylnonanoic acid [periplasm] → AMP [cytosol] + H+ [cytosol] + Phenyl nonanoyl CoA Phe C90CoA [cytosol] + Diphosphate [cytosol]. Fatty acid  CoA ligase  Phenyl nonanoate transport via vectoral Co A coupling, encoded by (fadD-I or fadD-II) or PP_2213.
- FAD + Phenyl nonanoyl CoA Phe C90CoA ⇌ FADH2 + Phenyl nona 2 enoyl CoA in the cytosol. Acyl CoA dehydrogenase  Phenylnonanoyl CoA, encoded by fadE or PP_0368.
- H2O + Phenyl nona 2 enoyl CoA ⇌ 3 Hydroxyphenylnonanoyl CoA in the cytosol. 3 hydroxyacyl CoA dehydratase  3 hydroxyphenylnonanoyl CoA, encoded by PP_2217 or fadB.
- 3 Hydroxyphenylnonanoyl CoA + NAD+ → 3 Oxophenylnonanoyl CoA + H+ + NADH in the cytosol. 3 hydroxyacyl CoA dehydrogenase  3 oxophenynonanoyl CoA, encoded by fadB.
- 3 Oxophenylnonanoyl CoA + CoA → Acetyl-CoA + Phenyl Heptanoyl CoA Phe C70CoA in the cytosol. Acetyl CoA C acyltransferase  3 oxophenylnonanoyl CoA, encoded by pcaF-II.
- 6 acetylthiohexanoic acid [periplasm] + ATP [cytosol] + CoA [cytosol] + H+ [periplasm] → 6 Acetylthiohexanoyl CoA [cytosol] + AMP [cytosol] + H+ [cytosol] + Diphosphate [cytosol]. Fatty acid  CoA ligase  6 acetylthiohexanoate transport via vectoral Co A coupling, encoded by (fadD-I or fadD-II) or PP_2213.
- 6 Acetylthiohexanoyl CoA + FAD ⇌ 6 acetylthiohex 2 enoyl CoA + FADH2 in the cytosol. Acyl CoA dehydrogenase  6 acetylthiohexanoyl CoA, encoded by fadE.
- 6 acetylthiohex 2 enoyl CoA + H2O ⇌ 3 Hydroxy 6 acetylthiohexanoyl CoA in the cytosol. 3 hydroxyacyl CoA dehydratase  3 hydroxy 6 acetylthiohexanoyl CoA, encoded by PP_2217 or fadB.
- 3 Hydroxy 6 acetylthiohexanoyl CoA + NAD+ → 3 Oxo 6 acetylthiohexanoyl CoA + H+ + NADH in the cytosol. 3 hydroxyacyl CoA dehydrogenase  3 oxo 6acetylthiohexanoyl CoA, encoded by fadB or fadBA.
- 3 Oxo 6 acetylthiohexanoyl CoA + CoA → 4 Acetylthiobutanoyl CoA + Acetyl-CoA in the cytosol. Acetyl CoA C acyltransferase  3 oxo 6 acetylthiohexanoyl CoA, encoded by PP_2215 or pcaF-II.
- 4 Acetylthiobutanoyl CoA + FAD ⇌ 4 acetylthiobut 2 enoyl CoA + FADH2 in the cytosol. Acyl CoA dehydrogenase  4 acetylthiobutanoyl CoA, encoded by fadE.
- 4 acetylthiobut 2 enoyl CoA + H2O ⇌ 3 Hydroxy 4 acetylthiobutanyl CoA in the cytosol. 3 hydroxyacyl CoA dehydratase  3 hydroxy 4 acetylthiobutanoyl CoA, encoded by fadB or PP_2217.
- (S)-3-Hydroxybutanoyl-CoA + NAD+ → Acetoacetyl-CoA + H+ + NADH in the cytosol. 3-hydroxyacyl-CoA dehydrogenase (acetoacetyl-CoA) (EC 1.1.1.35), encoded by fadB or fadBA or hbd.
- Acetoacetyl-CoA + CoA → 2 Acetyl-CoA in the cytosol. 3-ketoacyl-CoA thiolase (EC 2.3.1.9), encoded by pcaF-II or PP_2215.
- 3 hydroxy 11Z octadecenyl CoA + NAD+ → 3 oxo 11Z octadecenyl CoA + H+ + NADH in the cytosol. 3 hydroxyacyl CoA dehydrogenase  3 oxo  11Z  octadecenyl CoA, encoded by fadBA or fadB.
- 3 oxo 11Z octadecenyl CoA + CoA → Acetyl-CoA + Hexadecenoyl-CoA (n-C16:1CoA) in the cytosol. Acetyl CoA C acyltransferase  cis hexadec 9 enoyl CoA, encoded by pcaF-II or PP_2215.
- S 3 hydroxy 9Z hexadecenyl CoA + NAD+ → 3 oxo 9Z hexadecenyl CoA + H+ + NADH in the cytosol. 3 hydroxyacyl CoA dehydrogenase  3 oxo  9Z  hexadecenyl CoA, encoded by fadBA or fadB.
- 3 oxo 9Z hexadecenyl CoA + CoA → Acetyl-CoA + Tetradecenoyl-CoA (n-C14:1CoA) in the cytosol. Acetyl CoA C acyltransferase  cis tetradec 7 enoyl CoA, encoded by pcaF-II or PP_2215.
- S 3 hydroxy 7Z tetradecenyl CoA + NAD+ → 3 oxo 7Z tetradecenyl CoA + H+ + NADH in the cytosol. 3 hydroxyacyl CoA dehydrogenase  3 oxo  7Z  tetradecenyl CoA, encoded by fadBA or fadB.
- 3 oxo 7Z tetradecenyl CoA + CoA → Acetyl-CoA + Cis dodedec 5 enoyl CoA in the cytosol. Acetyl CoA C acyltransferase  cis dodedec 5 enoyl CoA  C121d5, encoded by pcaF-II or PP_2215.
- S 3 hydroxy 5Z dodedecenyl CoA + NAD+ → 3 oxo 5Z dodedecenyl CoA + H+ + NADH in the cytosol. 3 hydroxyacyl CoA dehydrogenase  3 oxo  5Z  dodedecenyl CoA, encoded by fadBA or fadB.
- 3 oxo 5Z dodedecenyl CoA + CoA → Acetyl-CoA + 1-decanoyl-CoA in the cytosol. Acetyl CoA C acyltransferase  cis dec 3 enoyl CoA  C101d3, encoded by PP_2215 or pcaF-II.
- 1-decanoyl-CoA → Trans-Dec-2-enoyl-CoA in the cytosol. Decenyl coa cis trans isomerization  cis dec 3 enoyl CoA, encoded by fadB.
- S 3 hydroxy 9Z octadecenyl CoA + NAD+ → 3 oxo 9Z octadecenyl CoA + H+ + NADH in the cytosol. 3 hydroxyacyl CoA dehydrogenase  3 oxo  9Z  octadecenyl CoA, encoded by fadBA or fadB.
- 3 oxo 9Z octadecenyl CoA + CoA → Acetyl-CoA + Cis hexadec 7 enoyl CoA in the cytosol. Acetyl CoA C acyltransferase  cis hexadec 7 enoyl CoA, encoded by pcaF-II or PP_2215.
- S 3 hydroxy 7Z hexadecenyl CoA + NAD+ → 3 oxo 7Z hexadecenyl CoA + H+ + NADH in the cytosol. 3 hydroxyacyl CoA dehydrogenase  3 oxo  7Z  hexadecenyl CoA, encoded by fadBA or fadB.
- 3 oxo 7Z hexadecenyl CoA + CoA → Acetyl-CoA + Cis tetradec 5 enoyl CoATetradecenoyl CoA n C141d5CoA in the cytosol. Acetyl CoA C acyltransferase  cis tetradec 5 enoyl CoA, encoded by pcaF-II or PP_2215.
- 3-hydroxy-(5Z)-dodecenoyl-CoA + NAD+ → 3 oxo 5Z tetradecenyl CoA + H+ + NADH in the cytosol. 3 hydroxyacyl CoA dehydrogenase  3 oxo  5Z  tetradecenyl CoA, encoded by fadBA or fadB.
- 3 oxo 5Z tetradecenyl CoA + CoA → Acetyl-CoA + Cis dodedec 3 enoyl CoAdodedecenoyl CoA n C121d3CoA in the cytosol. Acetyl CoA C acyltransferase  cis dodedec 3 enoyl CoA  C121d3, encoded by pcaF-II or PP_2215.
- Cis dodedec 3 enoyl CoAdodedecenoyl CoA n C121d3CoA → Trans-Dodec-2-enoyl-CoA in the cytosol. Dodecenyl coa cis trans isomerization  cis dodec 3 enoyl CoA, encoded by fadB.
- S 3 hydroxy 6Z octadecenyl CoA + NAD+ → 3 oxo 6Z octadecenyl CoA + H+ + NADH in the cytosol. 3 hydroxyacyl CoA dehydrogenase  3 oxo  6Z  octadecenyl CoA, encoded by fadBA or fadB.
- 3 oxo 6Z octadecenyl CoA + CoA → Acetyl-CoA + Cis hexadec 4 enoyl CoA in the cytosol. Acetyl CoA C acyltransferase  cis hexadec 4 enoyl CoA, encoded by pcaF-II or PP_2215.
- S 3 hydroxy 4Z hexadecenyl CoA + NAD+ → 3 oxo 4Z hexadecenyl CoA + H+ + NADH in the cytosol. 3 hydroxyacyl CoA dehydrogenase  3 oxo  4Z  hexadecenyl CoA, encoded by fadBA or fadB.
- 3 oxo 4Z hexadecenyl CoA + CoA → Acetyl-CoA + Cis tetradec 2 enoyl CoATetradecenoyl CoA n C141 2Z CoA in the cytosol. Acetyl CoA C acyltransferase  cis tetradec 2 enoyl CoA, encoded by pcaF-II or PP_2215.
- S 3 hydroxy 9Z 12Z octadecedienyl CoA + NAD+ → 3 oxo 9Z 12Z octadec dienyl CoA + H+ + NADH in the cytosol. 3 hydroxyacyl CoA dehydrogenase  3 oxo  9Z 12Z  octadec dienyl CoA, encoded by fadBA or fadB.
- 3 oxo 9Z 12Z octadec dienyl CoA + CoA → Acetyl-CoA + Cis cis hexadec 7 10 dienoyl CoA in the cytosol. Acetyl CoA C acyltransferase  cis cis hexadec 7 10 dienoyl CoA, encoded by pcaF-II or PP_2215.
- (S)-3-Hydroxyhexanoyl-CoA + NAD+ → 3-Oxohexanoyl-CoA + H+ + NADH in the cytosol. 3-hydroxyacyl-CoA dehydrogenase (3-oxohexanoyl-CoA) (EC 1.1.1.35, 1.1.1.211), encoded by fadB or fadBA.
- 3-Oxohexanoyl-CoA + CoA → Acetyl-CoA + Butanoyl-CoA in the cytosol. 3-ketoacyl-CoA thiolase, encoded by pcaF-II or PP_2215.
- Butanoyl-CoA + FAD ⇌ Crotonoyl-CoA + FADH2 in the cytosol. Acyl-CoA dehydrogenase (butanoyl-CoA) (EC 1.3.99.3, 1.3.8.1, 1.3.99.-, 1.3.3.6, 1.3.8.7), encoded by fadE or acd.
- (S)-3-Hydroxybutanoyl-CoA ⇌ Crotonoyl-CoA + H2O in the cytosol. 3-hydroxyacyl-CoA dehydratase (3-hydroxybutanoyl-CoA) (EC 4.2.1.150, 4.2.1.17, 4.2.1.55), encoded by PP_2217 or fadB.
- 3-hydroxy-(7Z,10Z)-hexadecadienoyl-CoA + NAD+ → 3-oxo-(7Z,10Z)-hexadecadienoyl-CoA + H+ + NADH in the cytosol. 3 hydroxyacyl CoA dehydrogenase  3 oxo  7Z 10Z  hexadec dienyl CoA, encoded by fadBA or fadB.
- 3-oxo-(7Z,10Z)-hexadecadienoyl-CoA + CoA → Acetyl-CoA + Cis cis tetradec 5 8 dienoyl CoA in the cytosol. Acetyl CoA C acyltransferase  cis cis tetradec 5 8 dienoyl CoA, encoded by pcaF-II or PP_2215.
- S 3 hydroxy 5Z 8Z tetradecedienyl CoA + NAD+ → 3 oxo 5Z 8Z tetradec dienyl CoA + H+ + NADH in the cytosol. 3 hydroxyacyl CoA dehydrogenase  3 oxo  5Z 8Z  tetradec dienyl CoA, encoded by fadBA or fadB.
- 3 oxo 5Z 8Z tetradec dienyl CoA + CoA → Acetyl-CoA + Cis cis dodedec 3 6 dienoyl CoA in the cytosol. Acetyl CoA C acyltransferase  cis cis dodedec 3 6 dienoyl CoA, encoded by pcaF-II or PP_2215.
- Cis cis dodedec 3 6 dienoyl CoA → Trans cis dodedec 2 6 dienoyl CoA in the cytosol. Cis trans isomerization  cis trans isomerization  3Z 6Z dodec dienoyl CoA, encoded by fadB.
- S 3 hydroxy 6Z dodedecenyl CoA + NAD+ → 3 oxo 6Z dodedecenyl CoA + H+ + NADH in the cytosol. 3 hydroxyacyl CoA dehydrogenase  3 oxo  6Z  dodedecenyl CoA, encoded by fadBA or fadB.
- 3 oxo 6Z dodedecenyl CoA + CoA → Acetyl-CoA + 4 cis decenoyl CoA in the cytosol. Acetyl CoA C acyltransferase  4 cis decenoyl CoA, encoded by pcaF-II or PP_2215.
- 3 Hydroxy 4Z decenoyl CoA + NAD+ → 3 oxo 4Z decenoyl CoA + H+ + NADH in the cytosol. 3 hydroxyacyl CoA dehydrogenase  3 oxo  4Z  decenyl CoA, encoded by fadBA or fadB.
- (S)-3-Hydroxyoctanoyl-CoA + NAD+ → 3-Oxooctanoyl-CoA + H+ + NADH in the cytosol. 3-hydroxyacyl-CoA dehydrogenase (3-oxooctanoyl-CoA) (EC 1.1.1.35, 1.1.1.211), encoded by fadB or fadBA.
- 3-Oxooctanoyl-CoA + CoA → Acetyl-CoA + Hexanoyl-CoA (n-C6:0CoA) in the cytosol. 3-ketoacyl-CoA thiolase, encoded by pcaF-II or PP_2215.
- (S)-3-Hydroxydecanoyl-CoA + NAD+ → 3-Oxodecanoyl-CoA + H+ + NADH in the cytosol. 3-hydroxyacyl-CoA dehydrogenase (3-oxodecanoyl-CoA) (EC 1.1.1.35, 1.1.1.211), encoded by fadB or fadBA.
- 3-Oxodecanoyl-CoA + CoA → Acetyl-CoA + Octanoyl-CoA (n-C8:0CoA) in the cytosol. 3-ketoacyl-CoA thiolase, encoded by pcaF-II or PP_2215.
- (S)-3-Hydroxydodecanoyl-CoA + NAD+ → 3-Oxododecanoyl-CoA + H+ + NADH in the cytosol. 3-hydroxyacyl-CoA dehydrogenase (3-oxododecanoyl-CoA) (EC 1.1.1.35, 1.1.1.211), encoded by fadB or fadBA.
- 3-Oxododecanoyl-CoA + CoA → Acetyl-CoA + Decanoyl-CoA (n-C10:0CoA) in the cytosol. 3-ketoacyl-CoA thiolase, encoded by pcaF-II or PP_2215.
- (S)-3-Hydroxytetradecanoyl-CoA + NAD+ → 3-Oxotetradecanoyl-CoA + H+ + NADH in the cytosol. 3-hydroxyacyl-CoA dehydrogenase (3-oxotetradecanoyl-CoA) (EC 1.1.1.35, 1.1.1.211), encoded by fadB or fadBA.
- 3-Oxotetradecanoyl-CoA + CoA → Acetyl-CoA + Dodecanoyl-CoA (n-C12:0CoA) in the cytosol. 3-ketoacyl-CoA thiolase, encoded by pcaF-II or PP_2215.
- (S)-3-Hydroxyhexadecanoyl-CoA + NAD+ → 3-Oxohexadecanoyl-CoA + H+ + NADH in the cytosol. 3-hydroxyacyl-CoA dehydrogenase (3-oxohexadecanoyl-CoA) (EC 1.1.1.35, 1.1.1.211), encoded by fadB or fadBA.
- 3-Oxohexadecanoyl-CoA + CoA → Acetyl-CoA + Tetradecanoyl-CoA (n-C14:0CoA) in the cytosol. 3-ketoacyl-CoA thiolase, encoded by pcaF-II or PP_2215.
- (S)-3-Hydroxyoctadecanoyl-CoA + NAD+ → 3-Oxooctadecanoyl-CoA + H+ + NADH in the cytosol. 3-hydroxyacyl-CoA dehydrogenase (3-oxooctadecanoyl-CoA) (EC 1.1.1.35), encoded by fadB or PP_2217.
- 3-Oxooctadecanoyl-CoA + CoA → Acetyl-CoA + Palmitoyl-CoA (n-C16:0CoA) in the cytosol. Acetyl-CoA acyltransferase (hexadecanoyl-CoA), (r), encoded by pcaF-II or PP_2215.
- 3-Hydroxypentoyl-CoA + NAD+ → 3-Ocopentanoyl-CoA + H+ + NADH in the cytosol. 3-hydroxyacyl-CoA dehydrogenase (3-hydroxyacyl-CoA dehydrogenase (3-oxovaleryl-CoA)), encoded by fadBA or fadB.
- 3-Ocopentanoyl-CoA + CoA → Acetyl-CoA + Propanoyl-CoA in the cytosol. Acetyl-CoA C-acyltransferase (3-oxovaleryl-CoA), encoded by pcaF-II or PP_2215.
- FADH2 + Ubiquinone-8 ⇌ FAD + Ubiquinol-8 in the cytosol. Succinate dehyrdogenase, encoded by (etfA and etfB) and PP_4203.
- H2O + Triacylglycerol hexadecanoate → 1,2-Diacyl-sn-glycerol (dihexadecanoyl, n-C16:0) + H+ + Hexadecanoate (n-C16:0) in the extracellular space. Triacylglycerol lipase  extracellular hexadecanoate, encoded by lip.
- 1,2-Diacyl-sn-glycerol (dihexadecanoyl, n-C16:0) + H2O → 1 Acyl sn glycerol hexadecanoate + H+ + Hexadecanoate (n-C16:0) in the extracellular space. Diacyl sn glycerol lipase  extracellular hexadecanoate, encoded by lip.
- 1 Acyl sn glycerol hexadecanoate + H2O → Glycerol + H+ + Hexadecanoate (n-C16:0) in the extracellular space. Acylglycerol lipase  extracellular hexadecanoate, encoded by lip.
- H2O + Triacylglycerol octadecanoate → 1,2-Diacyl-sn-glycerol (dioctadecanoyl, n-C18:0) + H+ + Octadecanoate (n-C18:0) in the extracellular space. Triacylglycerol lipase  extracellular octadecanoate, encoded by lip.
- 1,2-Diacyl-sn-glycerol (dioctadecanoyl, n-C18:0) + H2O → 1 Acyl sn glycerol octadecanoate + H+ + Octadecanoate (n-C18:0) in the extracellular space. Diacyl sn glycerol lipase  extracellular octadecanoate, encoded by lip.
- 1 Acyl sn glycerol octadecanoate + H2O → Glycerol + H+ + Octadecanoate (n-C18:0) in the extracellular space. Acylglycerol lipase  extracellular octadecanoate, encoded by lip.
- H2O + Triacylglycerol nC181d9 → 1 2 Diacyl sn glycerol nC181d9 + H+ + Octadecenoate (n-C18:1) in the extracellular space. Triacylglycerol lipase  extracellular nC181d9, encoded by lip.
- 1 2 Diacyl sn glycerol nC181d9 + H2O → 1 Acyl sn glycerol nC181d9 + H+ + Octadecenoate (n-C18:1) in the extracellular space. Diacyl sn glycerol lipase  extracellular nC181d9, encoded by lip.
- 1 Acyl sn glycerol nC181d9 + H2O → Glycerol + H+ + Octadecenoate (n-C18:1) in the extracellular space. Acylglycerol lipase  extracellular nC181d9, encoded by lip.
- H2O + Triacylglycerol nC182d9d12 → 1 2 Diacyl sn glycerol nC182d9d12 + H+ + Linoleic acid (all cis C18:2) n-6 in the extracellular space. Triacylglycerol lipase  extracellular nC181d9d12, encoded by lip.
- 1 2 Diacyl sn glycerol nC182d9d12 + H2O → 1 Acyl sn glycerol nC182d9d12 + H+ + Linoleic acid (all cis C18:2) n-6 in the extracellular space. Diacyl sn glycerol lipase  extracellular nC181d9d12, encoded by lip.
- 1 Acyl sn glycerol nC182d9d12 + H2O → Glycerol + H+ + Linoleic acid (all cis C18:2) n-6 in the extracellular space. Acylglycerol lipase  extracellular nC181d9d12, encoded by lip.
- 3-Hydroxypentoyl-CoA + NADP+ → 3 Oxopentanoyl CoA + H+ + NADPH in the cytosol. 3R 3 Hydroxypentanoyl CoA reductase, encoded by fadB.
- 3 Oxopentanoyl CoA + CoA → Acetyl-CoA + Propanoyl-CoA in the cytosol. 3 Oxopentanoyl CoA thiolase, encoded by pcaF-II.

Subsystem: Fatty Acid Metabolism